SBML model, repository sybila/biodivine-boolean-models: Azpeitia2010 - Gene regulatory network to maintain the root  stem cell niche (RSCN_GRN_2010b)


Species
- SCR: levels 0-1
- PLT: levels 0-1
- ARF: levels 0-1
- AUXIAA: levels 0-1
- AUXIN: levels 0-1
- SHR: levels 0-1
- JKD: levels 0-1
- MGP: levels 0-1
- WOX5: levels 0-1

Logical rules
- SCR: level 1 if SHR = 1 and SCR = 1 and (JKD = 1 or MGP = 0); otherwise 0
   inputs: SCR (regulates), SHR (regulates), JKD (regulates), MGP (regulates)
- PLT: level 1 if ARF = 1; otherwise 0
   inputs: ARF (regulates)
- ARF: level 1 if AUXIAA = 0; otherwise 0
   inputs: AUXIAA (regulates)
- AUXIAA: level 1 if AUXIN = 0; otherwise 0
   inputs: AUXIN (regulates)
- AUXIN: level 1 if AUXIN = 1; otherwise 0
   inputs: AUXIN (regulates)
- SHR: level 1 if SHR = 1; otherwise 0
   inputs: SHR (regulates)
- JKD: level 1 if SHR = 1 and SCR = 1; otherwise 0
   inputs: SCR (regulates), SHR (regulates)
- MGP: level 1 if SHR = 1 and SCR = 1 and WOX5 = 0; otherwise 0
   inputs: SCR (regulates), SHR (regulates), WOX5 (regulates)
- WOX5: level 1 if ARF = 1 and SHR = 1 and SCR = 1 and (MGP = 0 or WOX5 = 1); otherwise 0
   inputs: SCR (regulates), ARF (regulates), SHR (regulates), MGP (regulates), WOX5 (regulates)